EC 3.4.24.23: matrilysin (BRENDA) (part 2 of 10)
Natural substrates and products in Homo sapiens: enzyme could play a role in inflammatory tissue damage by proteolytically inactivating alpha1PI [Zhang 1994]; enzyme may play a role in degradation of extracellular matrix macromolecules in concert with matrix metalloproteinase-1, metalloproteinase-3, and metalloproteinase-9 under pathological conditions [Imai 1995]; enzyme in mesangial cells may contribute to the progression of injury during glomerular inflammatory states [Marti 1992]; enzyme is believed to take part in processes involving physiological and pathological degradations, such as development, differentiation, tissue morphogenesis, wound healing, ovulation, rheumatoid arthritis, and tumor invasion [Inouye 2000]; releases TNFalphaand Fas-L from the cell surface, after which they modulate macrophage migration and cell apoptosis [Agnihotri 2001]; IGFBP-3 + H2O -> ? (i.e. insulin-like growth factor binding protein 3, proteolysis by enzyme plays a crucial role in regulating IGF-I bioavailability, thereby promoting cell survival) [Miyamoto 2004]; enzyme influences the morphology of mature dendritic spines, and hence synaptic stability. In hippocampal neuron cultures, enzyme induces the transformation of mature, short mushroom-shaped spines into long, thin filopodia accompanied by dramaitc redistribution of F-actin from spine heads into thick, rope-like structures in the dendritic shaft [Bilousova 2006]; enzyme is involved in intestinal re-epithelialization in vivo and up-regulated by cytokines involved in wound repair [Salmela 2004]; correlation of matrilysin expression with disease severity in melanomas, the survival rate of matrilysin-positive patients is about 4fold higher compared to matrilysin-negative patients, overview [Kawasaki 2007]; MMP-7 content is elevated in tumors copared to healthy mucosa [Gershtein 2007]; laminin-5/Laminin-322 + H2O -> 90 kDa beta3 chain fragment + ? (i.e. LN5, composed of alpha3, beta3,and gamma2 chains, is an important component of epithelial basement membranes where it induces firm adhesion and hemidesmosome formation, LN5 and MMP7 are coexpressed in HT29 cells, as well as in HT29 xenograft tumors and human colorectal adenocarcinomas, MMP7-processed LN5 significantly enhances cell motility, overview) [Remy 2006]; matrix metalloproteinase 7 mediates mammary epithelial cell tumorigenesis through the ErbB4 receptor, it upregulates ErbB4 receptor expression, mediates ErbB4 localization in cytoplasm and nucleus, solubilizes the ErbB4 receptor cognate ligand heaprin-bound epidermal growth factor, and mediates the proteolytic processing of ErbB4, overview, MMP-7 shows in vitro and in vivo proliferative activity [Lynch 2007]
Natural substrates and products in Homo sapiens: insulin-like growth factor binding protein-2 + H2O -> ? (MMP-7 generates IGF-IIand triggers its matricine action by degradation of the IGF-II/IGFBP-2 complex binding to heparan sulfate proteoglycan in the extracellular matrix, MMP-7 induces phosphorylation of the insulin-like growth factor type-1 receptor in colon cancer cells involving IGF-II but not IGFBP-2, overview) [Miyamoto 2007]; matrilysin-1 modulates crucial biological events by processing many epithelial cell surface-associated effectors, MMP-7 binds to epithelial and Ishikawa cells via cholesterol sulfate, protamine, or heparin, cell binding mechanism, MMP-7 can directly interact with the cells, without proMMP-7 having to bind first to the cell surface for local activation, overview [Berton 2007]; expression of MMP-7 correlates with the malignant potential of various tumors and with patient survival, it influences tumor progression by regulating invasion and angiogenesis, overview [Miyata 2006]; the enzyme is regulated involving estrogen, which affects enzyme expression and secretion, mechanism, overview [Gorodeski 2007]; Collagen + H2O -> ? [McCaig 2006]; insulin-like growth factor binding protein-5 + H2O -> ? (in the medium of gastric myofibroblasts, knockdown of IGFBP-5 abolished the myofibroblast proliferation response to MMP-7, overview) [McCaig 2006]; MMP-7 is involved in signaling between epithelial cells and a key stromal cell type, the myofibroblast, via insulin-like growth factor binding protein-5 cleavage and IGF-II release, overview [McCaig 2006]; MMP-7 plays an important role in the development and progression of renal cancer [Patraki 2008]; MMP-7 plays a role in tumor angiogenesis [Sier 2008]; the expression of MMP-7 in gliomas is not related to the invasive behaviour [Rome 2007]; MMP-7 alters the structure and function of presynaptic terminals without affecting neuronal survival, it induces long-lasting inhibition of synaptic vesicular recycling in rat neurons, chronic application results in synaptic atrophy, overview [Szklarczyk 2007]; MMP-7 elicits endothelial tube formation, which is abrogated by anti-VEGF antibody or connective tissue growth factor, cancer cell MMP-7 regulates the VEGF activity in colorectal tissue and VEGF angiogenic switch of fibroblasts, overview, suppression of MMP-7 in Capan-1 cells abrogates the tumor angiogenic activity of VA-13 fibroblasts, which is restored by suppression of CTGF in VA-13 fibroblasts [Ito 2007]
Natural substrates and products in Homo sapiens: MMP-7 is a strong proteolytic factor secreted from the cancer cell itself and it induces tumor angiogenesis, MMP-7 plays important roles in colon cancer invasion [Ichikawa 2006]; MMP7 plays an essential role in cancer, innate immunity, and in inflammatory disorders [Ou 2006]; treatment with matrilysin inhibits cell growth in a dose- and time-dependent manner by arresting in G0/G1 phase of the cell cycle and inducing apoptosis on A-549 cells. Although it directly promoted apoptosis at high concentrations, a certain range of matrilysin might protect tumor cells from FasL-mediated death. The mechanism may be due to the imbalance in the susceptibility of surface membrane-bound Fas receptor and ligand to proteolysis activity of matrilysin [Liu 2008a]; chronic exposure to crescenting level of exogenous matrilysin does not significantly alter the growth rates of A-549 cells. A certain range of matrilysin might protect tumor cells from cisplatin-mediated death. The underlying mechanism may be due to the Bcl-2 overexpression and imbalance in the ratio of Bcl-2/Bax [Liu 2008b]; tumor-associated antigen 90K + H2O -> ? [Ulmer 2010]; N-cadherin + H2O -> ? (recombinant active MMP-7 increases the amount of N-cadherin fragment by 82% and augments apoptosis by 53%) [Williams 2010]; MMP-7 participates in activation other members of the MMP family [Galewska 2010]; matrix metalloproteinases are zinc-dependent neutral endopeptidases [Luukkaa 2009]; E-cadherin + H2O -> modified E-cadherin + E-cadherin ectodomain (matrilysin cleaves E-cadherin in its juxtamembrane stalk releasing the entire ectodomain) [Ra 2009]; fibronactin + H2O -> fibronectin peptide fragments (product: MWs of 30 to 175 kDa) [Ra 2009]; pro-alpha-defensin-1 + H2O -> alpha-defensin-1 + alpha-defensin-1 propeptide (i.e. procryptdins) [Ra 2009]; syndecan-2 enhances both expression and secretion of MMP-7, directly interacts with pro-MMP-7, and potentiates the enzymatic activity of pro-MMP-7 by activating its processing into the active MMP-7. Syndecan-2 functions as a docking receptor for pro-MMP-7 in colon cancer cells, MMP-7 causes extracellular shedding of syndecan-2, overview [Ryu 2009]; pro-alpha-defensin + H2O -> alpha-defensin + alpha-defensin propeptide [Wilson 2009]; pro-beta-defensin + H2O -> beta-defensin + beta-defensin propeptide [Wilson 2009]; pro-HNP-1 + H2O -> HNP-1 + HNP-1 propeptide (i.e. pro-human neutrophil peptide-1, in a cell-based assay system) [Wilson 2009]
Natural substrates and products in Homo sapiens: matrilysins proteolyze a number of extracellular matrix/basement membrane components, including type IV collagens and proteoglycans [Kaner 2009]; Type IV collagen + H2O -> ? [Kaner 2009]; matrix metalloproteinases are endopeptidases capable of cleaving various components of extracellular matrix [Zeldich 2010]; MMP-7 interacts with insulin-like growth factor binding protein 5, inhibitor of metalloproteinase-3, fibronectin 1, and TFPI [Ansell 2009]; MMP-7 is capable of degrading many extracellular matrix proteins and cellular adhesions [Koskensalo 2010]; syndecan-2 + H2O -> ? (MMP-7 cleaves the N-terminal Leu149 residue in the extracellular domain of syndecan-2 to a product of about 45 kDa, MALDI-TOF MS analysis, overview) [Choi 2012]; elastin + H2O; comment, then products: degradation elastin peptides in the range of 500-8000 Da (not stated) [Heinz 2011]; Fibronectin + H2O -> ? (also MMP-7-catalyzed cleavages of chymotryptic fragments of fibronectin by cell-bound MMP-7, overview) [Yamamoto 2010]; laminin-332 + H2O -> ? (pericellular substrate) [Yamamoto 2010]; binding of MMP-7 to EJ-1 cell surface [Yamamoto 2010]; beta-casein + H2O -> ? [Keles 2014]; perlecan + H2O -> ? (i.e. HSPG2, a large heparan sulfate proteoglycan, expressed in the basement membrane underlying epithelial and endothelial cells, proteolytic degradation) [Grindel 2014]; hepatocyte growth factor activator inhibitor type 1 + H2O -> ? (membrane-bound, biotinylated Kunitz-type inhibitor HAI-1, cell-bound MMP-7 cleaves HAI-1 mainly between Gly451 and Leu452 and thereby releases the extracellular region as soluble HAI-1 (sHAI-1, comprising amino acids 141-249). The peptide bonds corresponding to Gly375-Phe376 and Glu378-Leu379 in HAI-1 are slightly susceptible to MMP-7 cleavage) [Ishikawa 2017]; MMP-7 and syndecan-2 interaction analysis, mutational and NMR spectrometric analysis, overview. Interaction between the extracellular domain of syndecan-2 and the pro-domain of MMP-7 [Jang 2019]; heparin-binding epidermal growth factor precursor + H2O -> heparin-binding epidermal growth factor + HB-EGF pro-peptide [Prior 2015]
Substrates and products in Homo sapiens: casein + H2O -> ? [Quantin 1989]; Fibronectin + H2O -> ? [Quantin 1989, Imai 1995, Bini 1999, Inouye 2000]; Gelatin + H2O -> ? (type III) [Quantin 1989]; Gelatin + H2O -> ? (type IV) [Quantin 1989]; Gelatin + H2O -> ? (type V) [Quantin 1989]; Gelatin + H2O -> ? (type I) [Quantin 1989, Imai 1995]; activates collagenase [Quantin 1989]; Gly-Pro-Gln-Ala-Ile-Ala-Gly-Gln + H2O -> ? [Netzel-Arnett 1993]; Gly-Pro-Gln-Gly-Ile-Ala-Gly-Gln + H2O -> ? [Netzel-Arnett 1993]; Gly-Pro-Gln-Gly-Ile-Ala-Met-Gln + H2O -> ? [Netzel-Arnett 1993]; Gly-Pro-Gln-Gly-Leu-Ala-Gly-Gln + H2O -> ? [Netzel-Arnett 1993]; Gly-Pro-Met-Gly-Ile-Ala-Gly-Gln + H2O -> ? [Netzel-Arnett 1993]; specificity at subsite P1: tolerates small amino acids such as Gly and Ala, larger residues such as Met, Pro, Gln and Glu are also accomodated well [Netzel-Arnett 1993]; at subsite P1': hydrophobic aliphatic residues preferred, strong preference for Leu [Netzel-Arnett 1993]; at P3': prefers Met [Netzel-Arnett 1993]; alpha1PI + H2O -> ? (protein, inhibitor of elastase, inactivation by cleavage of Pro357-Met358 peptide bond of its reactive centre) [Zhang 1994]; Oxidized alpha1PI + H2O -> ? (cleavage of Phe352-Leu353 bond) [Zhang 1994]; activates progelatinase A by removing the propeptide in a process that does not require any autolytic cleavage [Crabbe 1994]; Elastin + H2O -> ? [Imai 1995, Bini 1999]; Laminin-1 + H2O -> ? [Imai 1995]; no action on: pro-matrix metalloproteinase 2 and 3 [Imai 1995]; activates pro-matrix metalloproteinase 9 [Imai 1995]; Pro-matrix metalloproteinase 1 + H2O -> ? (activation by specific cleavage at the Gln80-Phe81 bond) [Imai 1995]; Proteoglycan + H2O -> ? [Imai 1995, Inouye 2000]; Type IV collagen + H2O -> ? [Imai 1995]; 2,4-Dinitrophenyl-Arg-Pro-Leu-Ala-Leu-Trp-Arg-Ser + H2O -> ? (optimized fluorogenic substrate) [Welch 1995]; 2,4-dinitrophenyl-Pro-Leu-Gly-Leu-Trp-Ala-D-Arg + H2O -> ? [Welch 1995]; 2,4-Dinitrophenyl-Pro-Leu-Gly-Leu-Trp-Ala-D-Arg-NH2 + H2O -> 2,4-Dinitrophenyl-Pro-Leu-Gly + Leu-Trp-Ala-D-Arg-NH2 [Welch 1995, Crabbe 1992]; aggrecan + H2O -> ? [Bini 1999]; collagen type IV + H2O -> ? [Bini 1999]; fibrin + H2O -> fibrin fragments + ? [Bini 1999]; Laminin + H2O -> ? [Bini 1999, Inouye 2000]; FasL + H2O -> sFasL + ? (human and murine FasL) [Vargo-Gogola 2002]; dansyl-PLALWAR + H2O -> ? (synthetic fluorescent peptide) [Cha 1997]; 7-methoxycoumarin-4acetylPLGL(L-2,3-diaminopropionyl)AR + H2O -> ? [Windsor 1997]; beta-casein + H2O -> ? [Windsor 1997]
Substrates and products in Homo sapiens: 7-methoxycoumarin-4acetylPLGL(L-2,3-diaminopropionyl)AR + H2O -> 7-methoxycoumarin-4acetyl-PLG + ? [Inouye 2000]; Azocoll + H2O -> ? [Inouye 2000, Oneda 2000, Muta 2005]; Gelatin + H2O -> ? (type I, II, IV and V) [Inouye 2000]; type IV basement membrane collagen + H2O -> ? [Inouye 2000]; (7-methoxycoumarin-4-yl)acetyl-L-Pro-Leu-Gly-L-Leu-[N3-2,4-dinitrophenyl-L-2,3-diamino-propionyl]-L-Ala-L-Arg-NH2 + H2O -> ? (MOCAc-PLGL(Dpa)AR) [Oneda 2000]; (7-methoxycoumarin-4-yl)acetyl-L-Pro-L-Leu-Gly-L-Leu-[N3-(2,4-dinitrophenyl)-L-2,3-diamino-propionyl]-L-Ala-L-Arg-NH2 + H2O -> ? (MOCAc-PLGL(Dpa)AR, Lot 480429) [Oneda 2001]; (7-methoxycoumarin-4-yl)acetyl-L-Pro-L-Leu-Gly-L-Leu-[N3-(2,4-dinitrophenyl)-L-2,3-diaminopropionyl]-L-Ala-L-Arg-NH2 + H2O -> ? (MOCAc-PLGL(Dpa)AR) [Oneda 2003]; decorin + H2O -> transforming growth factor-beta + ? [Agnihotri 2001]; osteopontin + H2O -> ? [Agnihotri 2001]; cartilage + H2O -> ? [Cheng 2000]; proADAM28s + H2O -> ADAM28s + propeptide (secreted form of a member of a disintegrin and metalloproteinase family. ProADAM28s is processed by enzyme to active 42 and 40 kDa forms lacking the propeptide) [Mochizuki 2004]; IGFBP-3 + H2O -> ? (i.e. insulin-like growth factor binding protein 3, hydrolysis leads to four major fragments. Cleavage sites include K144-I145 and R95-L96) [Miyamoto 2004]; (7-methoxycoumarin-4-yl)acetyl-L-Pro-L-Leu-Gly-L-Leu-[N3-(2,4-dinitrophenyl)-L-2,3-diamino-propionyl]-L-Ala-L-Arg-NH2 + H2O -> ? (MOCAc-PLGL(Dpa)AR) [Muta 2004b]; laminin-5/laminin-332 + H2O -> 90 kDa beta3 chain fragment + ? (i.e. LN5, specific proteolysis by MMP7 in the beta3 chain at Ala515-Ile516, overview) [Remy 2006]; insulin-like growth factor binding protein-2 + H2O -> ? (degradation, three distinct cleavage sites) [Miyamoto 2007]; casein + H2O -> ? (fluorescence-labeled substrate) [Berton 2007]; (7-methoxycoumarin-4-yl)acetyl-Pro-Leu-Gly-Leu-N-3-(2,4-dinitrophenyl)-L-2,3-diaminopropionyl-Ala-Arg-NH2 + H2O -> ? [Ganguly 2007]; MMP-7 interacts with anionic, cationic and neutral lipid membranes, it interacts strongest with anionic membranes, overview [Ganguly 2007]; insulin-like growth factor binding protein-5 + H2O -> ? [McCaig 2006]; usage of a MMP-7-specific substrate solution containing 7-dimethylaminocoumarin-4-acetate/6-([7-nitrobenz-2-oxa-1,3-diazol-4-yl]amino) hexanoic acid fluorescence [Nishihara 2008]; annexin II + H2O -> ? (treatment of human colon cancer cell lines with active matrilysin releases a 35 kDa annexin II form, which lacked its N-terminal region, into the culture supernatant. The release of the 35 kDa annexin II by matrilysin is significantly enhanced in the presence of serotonin or heparin. Matrilysin hydrolyzes annexin II at the Lys9-Leu10 bond, thus dividing the protein into an N-terminal nonapeptide and the C-terminal 35 kDa fragment. The nonapeptide generated by matrilysin treatment might be anchored to the cell membrane, possibly by binding to intact annexin II, and interact with tissue-type plasminogen activator via its C-terminal lysine) [Tsunezumi 2008]
Substrates and products in Homo sapiens: C-type lectin domain family 3 member A + H2O -> ? (i.e. CLEC3A. MMP-7 cleaves the 20 kDa CLEC3A protein, dividing it to a 15 kDa COOH-terminal fragment and an NH2-terminal fragment with the basic sequence. The 15 kDa fragment no longer has heparin-binding activity. Treatment of the CLEC3A-expressing cells with MMP-7 releases the 15 kDa CLEC3A into the culture supernatant. The native 20 kDa CLEC3A promotes cell adhesion to laminin-332 and fibronectin substrates, but this activity is abrogated by the cleavage by MMP-7) [Tsunezumi 2009]; beta-casein + H2O -> ? (casein zymography) [Wang 2009a]; 7-amino-4-methylcoumaryl-Pro-Lys-Pro-Leu-Ala-Leu-Dap(Dnp)-Ala-Arg-NH2 + H2O -> ? [Park 2010]; tumor-associated antigen 90K + H2O -> ? (i.e. TAA90K or/Mac-2-binding protein. TAA90K binds to pro- and active MMP7, it also binds to extracellular matrix proteins, and it increases the extracellular level of active MMP7 secreted from HT-29 cancer cells. MMP-7-mediated cleavage of TAA90K does not affect its binding to MMP-7, laminin-1, collagen IV and galectin-3 but reduces its interaction with fibronectin and laminin-10, and lowers the levels of proMMP-7 in the HT-29 medium, overview) [Ulmer 2010]; MMP-7 assay using DQ-gelatin fluorescent substrate [Williams 2010]; N-cadherin + H2O -> ? [Williams 2010]; casein + H2O -> ? (non-specific substrate used in zymography) [Galewska 2010]; (7-methoxy-coumarin-4-yl)acetyl-Ala-Pro-Lys-2,4-dinitrophenol + H2O -> ? [Ra 2009]; pro-HNP-1 + H2O -> HNP-1 + HNP-1 propeptide (i.e. pro-human neutrophil peptide-1) [Wilson 2009]; Cy5.5-M7 peptide + H2O -> ? (method development for in vivo detection and quantitation of MMP7 activity, in tumors induces in nude mice by injection of human SW480 colon cancer cells, using a specific near-infrared polymer-based proteolytic beacon, PB-M7NIR. PB-M7NIR is a pegylated polyamidoamine PAMAM-Generation 4 dendrimer core covalently coupled to a Cy5.5 labeled peptide representing a selective substrate that monitors MMP7 activity and AF750 as an internal reference to monitor relative substrate concentration. In vivo imaging of tumors expressing MMP7 has a median S/R ratio 2.2-fold higher than a bilateral control tumor, quantitative detection method with ability of substrate PB-M7NIR to effectively localize and assess MMP7 activity in the tumor microenvironment, development and evaluation, overview) [Scherer 2009]; casein + H2O -> ? (casein zymography) [Oka 2009]; syndecan-2 + H2O -> ? (MMP-7 cleaves both recombinant syndecan-2 and an endogenously glycosylated syndecan-2 ectodomain in the N-terminus at Leu149 residue in vitro. MMP-7 cleaves the N-terminal Leu residue in the extracellular domain of syndecan-2) [Choi 2012]

References:
[Quantin 1989] Quantin, B.; Murphy, G.; Breathnach, R. Pump-1 cDNA codes for a protein with characteristics similar to those of classical collagenase family members (1989), Biochemistry, 28, 5327-5334.
[Netzel-Arnett 1993] Netzel-Arnett, S.; Sang, Q.X.; Moore, W.G.I.; Navre, M.; Birkedal-Hansen, H.; van Wart, H.E. Comparative sequence specificities of human 72- and 92-kDa gelatinases (type IV collagenases) and PUMP (matrilysin) (1993), Biochemistry, 32, 6427-6432.
[Zhang 1994] Zhang, Z.; Winyard, P.G.; Chidwick, K.; Murphy, G.; Wardell, M.; Carrell, R.W.; Blake, D.R. Proteolysis of human native and oxidised alpha 1-proteinase inhibitor by matrilysin and stromelysin (1994), Biochim. Biophys. Acta, 1199, 224-228.
[Crabbe 1994] Crabbe, T.; Smith, B.; O'Connell, J.; Docherty, A. Human progelatinase A can be activated by matrilysin (1994), FEBS Lett., 345, 14-16.
[Imai 1995] Imai, K.; Yokohama, Y.; Nakanishi, I.; Ohuchi, E.; Fujii, Y.; Nakai, N.; Okada, Y. Matrix metalloproteinase 7 (matrilysin) from human rectal carcinoma cells. Activation of the precursor, interaction with other matrix metalloproteinases and enzymic properties (1995), J. Biol. Chem., 270, 6691-6697.
[Welch 1995] Welch, A.R.; Holman, C.M.; Browner, M.F.; Gehring, M.R.; Kan, C.C.; van Wart, H.E. Purification of human matrilysin produced in Escherichia coli and characterization using a new optimized fluorogenic peptide substrate (1995), Arch. Biochem. Biophys., 324, 59-64.
[Crabbe 1992] Crabbe, T.; Willenbrock, F.; Eaton, D.; Hynds, P.; Carne, A.F.; Murphy, G.; Docherty, A.J.P. Biochemical characterization of matrilysin. Activation conforms to the stepwise mechanisms proposed for other matrix metalloproteinases (1992), Biochemistry, 31, 8500-8507.
[Marti 1992] Marti, H.P.; McNeil, L.; Thomas, G.; Davies, M.; Lovett, D.H. Molecular characterization of a low-molecular-mass matrix metalloproteinase secreted by glomerular mesangial cells as PUMP-1 (1992), Biochem. J., 285, 899-905.
[Bini 1999] Bini, A.; Wu, D.; Schnuer, J.; Kudryk, B.J. Characterization of stromelysin 1 (MMP-3), matrilysin (MMP-7), and membrane type 1 matrix metalloproteinase (MT1-MMP) derived fibrin(ogen) fragments D-dimer and D-like monomer: NH2-terminal sequences of late-stage digest fragments (1999), Biochemistry, 38, 13928-13936.
[Vargo-Gogola 2002] Vargo-Gogola, T.; Crawford, H.C.; Fingleton, B.; Matrisian, L.M. Identification of novel matrix metalloproteinase-7 (matrilysin) cleavage sites in murine and human Fas ligand (2002), Arch. Biochem. Biophys., 408, 155-161.
[Cha 1997] Cha, J.; Auld, D.S. Site-directed mutagenesis of the active site glutamate in human matrilysin: Investigation of its role in catalysis (1997), Biochemistry, 36, 16019-16024.
[Windsor 1997] Windsor, L.J.; Steele, D.L.; LeBlanc, S.B.; Taylor, K.B. Catalytic domain comparisons of human fibroblast-type collagenase, stromelysin-1, and matrilysin (1997), Biochim. Biophys. Acta, 1334, 261-272.
[Inouye 2000] Inouye, K.; Tanaka, H.; Oneda, H. States of tryptophyl residues and stability of recombinant human matrix metalloproteinase 7 (matrilysin) as examined by fluorescence (2000), J. Biochem., 128, 363-369.
[Oneda 2000] Oneda, H.; Inouye, K. Effects of dimethyl sulfoxide, temperature, and sodium chloride on the activity of human matrix metalloproteinase 7 (matrilysin) (2000), J. Biochem., 128, 785-791.
[Oneda 2001] Oneda, H.; Inouye, K. Interactions of human matrix metalloproteinase 7 (matrilysin) with the inhibitors thiorphan and R-94138 (2001), J. Biochem., 129, 429-435.
[Oneda 2003] Oneda, H.; Shiihara, M.; Inouye, K. Inhibitory effects of green tea catechins on the activity of human matrix metalloproteinase 7 (Matrilysin) (2003), J. Biochem., 133, 571-576.
[Agnihotri 2001] Agnihotri, R.; Crawford, H.C.; Haro, H.; Matrisian, L.M.; Havrda, M.C.; Liaw, L. Osteopontin, a novel substrate for matrix metalloproteinase-3 (stromelysin-1) and matrix metalloproteinase-7 (matrilysin) (2001), J. Biol. Chem., 276, 28261-28267.
[Cheng 2000] Cheng, M.; De, B.; Pikul, S.; Almstead, N.G.; Natchus, M.G.; Anastasio, M.V.; McPhail, S.J.; Snider, C.E.; Taiwo, Y.O.; Chen, L.; Dunaway, C.M.; Gu, F.; Dowty, M.E.; Mieling, G.E.; Janusz, M.J.; Wang-Weigand, S. Design and synthesis of piperazine-based matrix metalloproteinase inhibitors (2000), J. Med. Chem., 43, 369-380.
[Mochizuki 2004] Mochizuki, S.; Shimoda, M.; Shiomi, T.; Fujii, Y.; Okada, Y. ADAM28 is activated by MMP-7 (matrilysin-1) and cleaves insulin-like growth factor binding protein-3 (2004), Biochem. Biophys. Res. Commun., 315, 79-84.
[Muta 2005] Muta, Y.; Oneda, H.; Inouye, K. Anomalous pH-dependence of the activity of human matrilysin (matrix metalloproteinase-7) as revealed by nitration and amination of its tyrosine residues (2005), Biochem. J., 386, 263-270.
[Miyamoto 2004] Miyamoto, S.; Yano, K.; Sugimoto, S.; Ishii, G.; Hasebe, T.; Endoh, Y.; Kodama, K.; Goya, M.; Chiba, T.; Ochiai, A. Matrix metalloproteinase-7 facilitates insulin-like growth factor bioavailability through its proteinase activity on insulin-like growth factor binding protein 3 (2004), Cancer Res., 64, 665-671.
[Muta 2004b] Muta, Y.; Oyama, S.; Umezawa, T.; Shimada, M.; Inouye, K. Inhibitory effects of lignans on the activity of human matrix metalloproteinase 7 (matrilysin) (2004), J. Agric. Food Chem., 52, 5888-5894.
[Bilousova 2006] Bilousova, T.V.; Rusakov, D.A.; Ethell, D.W.; Ethell, I.M. Matrix metalloproteinase-7 disrupts dendritic spines in hippocampal neurons through NMDA receptor activation (2006), J. Neurochem., 97, 44-56.
[Salmela 2004] Salmela, M.T.; Pender, S.L.; Karjalainen-Lindsberg, M.L.; Puolakkainen, P.; Macdonald, T.T.; Saarialho-Kere, U. Collagenase-1 (MMP-1), matrilysin-1 (MMP-7), and stromelysin-2 (MMP-10) are expressed by migrating enterocytes during intestinal wound healing (2004), Scand. J. Gastroenterol., 39, 1095-1104.
[Kawasaki 2007] Kawasaki, K.; Kawakami, T.; Watabe, H.; Itoh, F.; Mizoguchi, M.; Soma, Y. Expression of matrilysin (matrix metalloproteinase-7) in primary cutaneous and metastatic melanoma (2007), Br. J. Dermatol., 156, 613-619.
[Gershtein 2007] Gershtein, E.S.; Korotkova, E.A.; Shcherbakov, A.M.; Prorokov, V.V.; Golovkov, D.A.; Kushlinskii, N.E. Matrix metalloproteinases 7 and 9 and their types 1 and 4 tissue inhibitors in tumors and plasma of patients with colorectal cancer (2007), Bull. Exp. Biol. Med., 143, 459-462.
[Remy 2006] Remy, L.; Trespeuch, C.; Bachy, S.; Scoazec, J.Y.; Rousselle, P. Matrilysin 1 influences colon carcinoma cell migration by cleavage of the laminin-5 beta3 chain (2006), Cancer Res., 66, 11228-11237.
[Lynch 2007] Lynch, C.C.; Vargo-Gogola, T.; Martin, M.D.; Fingleton, B.; Crawford, H.C.; Matrisian, L.M. Matrix metalloproteinase 7 mediates mammary epithelial cell tumorigenesis through the ErbB4 receptor (2007), Cancer Res., 67, 6760-6767.
[Miyamoto 2007] Miyamoto, S.; Nakamura, M.; Yano, K.; Ishii, G.; Hasebe, T.; Endoh, Y.; Sangai, T.; Maeda, H.; Shi-Chuang, Z.; Chiba, T.; Ochiai, A. Matrix metalloproteinase-7 triggers the matricrine action of insulin-like growth factor-II via proteinase activity on insulin-like growth factor binding protein 2 in the extracellular matrix (2007), Cancer Sci., 98, 685-691.
[Berton 2007] Berton, A.; Selvais, C.; Lemoine, P.; Henriet, P.; Courtoy, P.J.; Marbaix, E.; Emonard, H. Binding of matrilysin-1 to human epithelial cells promotes its activity (2007), Cell. Mol. Life Sci., 64, 610-620.
[Miyata 2006] Miyata, Y.; Iwata, T.; Ohba, K.; Kanda, S.; Nishikido, M.; Kanetake, H. Expression of matrix metalloproteinase-7 on cancer cells and tissue endothelial cells in renal cell carcinoma: prognostic implications and clinical significance for invasion and metastasis (2006), Clin. Cancer Res., 12, 6998-7003.
[Gorodeski 2007] Gorodeski, G.I. Estrogen decrease in tight junctional resistance involves matrix-metalloproteinase-7-mediated remodeling of occludin (2007), Endocrinology, 148, 218-231.
[Ganguly 2007] Ganguly, B.; Banerjee, J.; Elegbede, A.I.; Klocke, D.J.; Mallik, S.; Srivastava, D.K. Intrinsic selectivity in binding of matrix metalloproteinase-7 to differently charged lipid membranes (2007), FEBS Lett., 581, 5723-5726.
[McCaig 2006] McCaig, C.; Duval, C.; Hemers, E.; Steele, I.; Pritchard, D.M.; Przemeck, S.; Dimaline, R.; Ahmed, S.; Bodger, K.; Kerrigan, D.D.; Wang, T.C.; Dockray, G.J.; Varro, A. The role of matrix metalloproteinase-7 in redefining the gastric microenvironment in response to Helicobacter pylori (2006), Gastroenterology, 130, 1754-1763.
[Patraki 2008] Patraki, E.; Cardillo, M.R. Quantitative immunohistochemical analysis of matrilysin 1 (MMP-7) in various renal cell carcinoma subtypes (2008), Int. J. Immunopathol. Pharmacol., 20, 697-705.
[Sier 2008] Sier, C.F.; Hawinkels, L.J.; Zijlmans, H.J.; Zuidwijk, K.; de Jonge-Muller, E.S.; Ferreira, V.; Hanemaaijer, R.; Mulder-Stapel, A.A.; Kenter, G.G.; Verspaget, H.W.; Gorter, A. Endothelium specific matrilysin (MMP-7) expression in human cancers (2008), Matrix Biol., 27, 267-271.
[Rome 2007] Rome, C.; Arsaut, J.; Taris, C.; Couillaud, F.; Loiseau, H. MMP-7 (matrilysin) expression in human brain tumors (2007), Mol. Carcinog., 46, 446-452.
[Szklarczyk 2007] Szklarczyk, A.; Conant, K.; Owens, D.F.; Ravin, R.; McKay, R.D.; Gerfen, C. Matrix metalloproteinase-7 modulates synaptic vesicle recycling and induces atrophy of neuronal synapses (2007), Neuroscience, 149, 87-98.
[Ito 2007] Ito, T.K.; Ishii, G.; Chiba, H.; Ochiai, A. The VEGF angiogenic switch of fibroblasts is regulated by MMP-7 from cancer cells (2007), Oncogene, 26, 7194-7203.
[Ichikawa 2006] Ichikawa, Y.; Ishikawa, T.; Momiyama, N.; Kamiyama, M.; Sakurada, H.; Matsuyama, R.; Hasegawa, S.; Chishima, T.; Hamaguchi, Y.; Fujii, S.; Saito, S.; Kubota, K.; Hasegawa, S.; Ike, H.; Oki, S.; Shimada, H. Matrilysin (MMP-7) degrades VE-cadherin and accelerates accumulation of beta-catenin in the nucleus of human umbilical vein endothelial cells (2006), Oncol. Rep., 15, 311-315.
[Ou 2006] Ou, L.; Ma, J.; Zheng, X.; Chen, X.; Li, G.; Wu, H. The expression and refolding of isotopically labeled recombinant matrilysin for NMR studies (2006), Protein Expr. Purif., 47, 367-373.
[Nishihara 2008] Nishihara, S.; Someya, A.; Yonemoto, H.; Ota, A.; Itoh, S.; Nagaoka, I.; Takeda, S. Evaluation of the expression and enzyme activity of matrix metalloproteinase-7 in fetal membranes during premature rupture of membranes at term in humans (2008), Reprod. Sci., 15, 156-165.
[Tsunezumi 2008] Tsunezumi, J.; Yamamoto, K.; Higashi, S.; Miyazaki, K. Matrilysin (matrix metalloprotease-7) cleaves membrane-bound annexin II and enhances binding of tissue-type plasminogen activator to cancer cell surfaces (2008), FEBS J., 275, 4810-4823.
[Tsunezumi 2009] Tsunezumi, J.; Higashi, S.; Miyazaki, K. Matrilysin (MMP-7) cleaves C-type lectin domain family 3 member A (CLEC3A) on tumor cell surface and modulates its cell adhesion activity (2009), J. Cell. Biochem., 106, 693-702.
[Liu 2008a] Liu, H.; Huang, J.; Wu, B.; Zhou, Y.; Zhu, J.; Zhang, T. Matrilysin inhibits proliferation and modulates sensitivity of lung cancer cells to FasL-mediated apoptosis (2008), Med. Oncol., 25, 419-430.
[Liu 2008b] Liu, H.; Zhang, T.; Wu, B.; Huang, J.; Zhou, Y.; Zhu, J. Chronic exposure to exogenous matrilysin induces chemoresistance and enhances Bcl-2 expression in A549 lung adenocarcinoma cells (2008), Mol. Biol. Rep., 36, 2099-2109.
[Wang 2009a] Wang, X.Y.; Demelash, A.; Kim, H.; Jensen-Taubman, S.; Dakir, e.l..H.; Ozbun, L.; Birrer, M.J.; Linnoila, R.I. Matrilysin-1 mediates bronchiolization of alveoli, a potential premalignant change in lung cancer (2009), Am. J. Pathol., 175, 592-604.
[Park 2010] Park, H.I.; Lee, S.; Ullah, A.; Cao, Q.; Sang, Q.X. Effects of detergents on catalytic activity of human endometase/matrilysin 2, a putative cancer biomarker (2010), Anal. Biochem., 396, 262-268.
[Ulmer 2010] Ulmer, T.A.; Keeler, V.; Andre, S.; Gabius, H.J.; Loh, L.; Laferte, S. The tumor-associated antigen 90K/Mac-2-binding protein secreted by human colon carcinoma cells enhances extracellular levels of promatrilysin and is a novel substrate of matrix metalloproteinases-2, -7 (matrilysin) and -9: Implications of proteolytic clea (2010), Biochim. Biophys. Acta, 1800, 336-343.
[Williams 2010] Williams, H.; Johnson, J.L.; Jackson, C.L.; White, S.J.; George, S.J. MMP-7 mediates cleavage of N-cadherin and promotes smooth muscle cell apoptosis (2010), Cardiovasc. Res., 87, 137-146.
[Galewska 2010] Galewska, Z.; Romanowicz, L.; Jaworski, S.; Ba?kowski, E. Matrix metalloproteinases, MMP-7 and MMP-26, in plasma and serum of control and preeclamptic umbilical cord blood (2010), Eur. J. Obstet. Gynecol. Reprod. Biol., 150, 152-156.
[Luukkaa 2009] Luukkaa, H.; Klemi, P.; Leivo, I.; Maekitie, A.A.; Irish, J.; Gilbert, R.; Perez-Ordonez, B.; Hirsimaeki, P.; Vahlberg, T.; Kivisaari, A.; Kaehaeri, V.M.; Grenman, R. Expression of matrix metalloproteinase-1, -7, -9, -13, Ki-67, and HER-2 in epithelial-myoepithelial salivary gland cancer (2009), Head Neck, 32, 1019-1027.
[Ra 2009] Ra, H.J.; Harju-Baker, S.; Zhang, F.; Linhardt, R.J.; Wilson, C.L.; Parks, W.C. Control of promatrilysin (MMP7) activation and substrate-specific activity by sulfated glycosaminoglycans (2009), J. Biol. Chem., 284, 27924-27932.
[Ryu 2009] Ryu, H.Y.; Lee, J.; Yang, S.; Park, H.; Choi, S.; Jung, K.C.; Lee, S.T.; Seong, J.K.; Han, I.O.; Oh, E.S. Syndecan-2 functions as a docking receptor for pro-matrix metalloproteinase-7 in human colon cancer cells (2009), J. Biol. Chem., 284, 35692-35701.
[Wilson 2009] Wilson, C.L.; Schmidt, A.P.; Pirilae, E.; Valore, E.V.; Ferri, N.; Sorsa, T.; Ganz, T.; Parks, W.C. Differential processing of alpha- and beta-defensin precursors by matrix metalloproteinase-7 (MMP-7) (2009), J. Biol. Chem., 284, 8301-8311.
[Kaner 2009] Kaner, R.J.; Santiago, F.; Crystal, R.G. Up-regulation of alveolar macrophage matrix metalloproteinases in HIV1(+) smokers with early emphysema (2009), J. Leukoc. Biol., 86, 913-922.
[Zeldich 2010] Zeldich, E.; Koren, R.; Dard, M.; Weinberg, E.; Weinreb, M.; Nemcovsky, C.E. Enamel matrix derivative induces the expression of tissue inhibitor of matrix metalloproteinase-3 in human gingival fibroblasts via extracellular signal-regulated kinase (2010), J. Periodontal Res., 45, 200-206.
[Scherer 2009] Scherer, R.L.; VanSaun, M.N.; McIntyre, J.O.; Matrisian, L.M. Optical imaging of matrix metalloproteinase-7 activity in vivo using a proteolytic nanobeacon (2009), Mol. Imaging, 7, 118-131.
[Ansell 2009] Ansell, A.; Jerhammar, F.; Ceder, R.; Grafstroem, R.; Grenman, R.; Roberg, K. Matrix metalloproteinase-7 and -13 expression associate to cisplatin resistance in head and neck cancer cell lines (2009), Oral Oncol., 45, 866-871.
[Koskensalo 2010] Koskensalo, S.; Mrena, J.; Wiksten, J.P.; Nordling, S.; Kokkola, A.; Hagstroem, J.; Haglund, C. MMP-7 overexpression is an independent prognostic marker in gastric cancer (2010), Tumour Biol., 31, 149-155.
[Oka 2009] Oka, T.; Yamamoto, H.; Sasaki, S.; Ii, M.; Hizaki, K.; Taniguchi, H.; Adachi, Y.; Imai, K.; Shinomura, Y. Overexpression of beta3/gamma2 chains of laminin-5 and MMP7 in biliary cancer (2009), World J. Gastroenterol., 15, 3865-3873.
[Choi 2012] Choi, S.; Kim, J.Y.; Park, J.H.; Lee, S.T.; Han, I.O.; Oh, E.S. The matrix metalloproteinase-7 regulates the extracellular shedding of syndecan-2 from colon cancer cells (2012), Biochem. Biophys. Res. Commun., 417, 1260-1264.
[Heinz 2011] Heinz, A.; Taddese, S.; Sippl, W.; Neubert, R.H.; Schmelzer, C.E. Insights into the degradation of human elastin by matrilysin-1 (2011), Biochimie, 93, 187-194.
[Yamamoto 2010] Yamamoto, K.; Miyazaki, K.; Higashi, S. Cholesterol sulfate alters substrate preference of matrix metalloproteinase-7 and promotes degradations of pericellular laminin-332 and fibronectin (2010), J. Biol. Chem., 285, 28862-28873.
[Keles 2014] Keles, D.; Arslan, B.; Terzi, C.; Tekmen, I.; Dursun, E.; Altungoz, O.; Oktay, G. Expression and activity levels of matrix metalloproteinase-7 and in situ localization of caseinolytic activity in colorectal cancer (2014), Clin. Biochem., 47, 1265-1271.
[Grindel 2014] Grindel, B.; Martinez, J.; Pennington, C.; Muldoon, M.; Stave, J.; Chung, L.; Farach-Carson, M. Matrilysin/matrix metalloproteinase-7(MMP7) cleavage of perlecan/HSPG2 creates a molecular switch to alter prostate cancer cell behavior (2014), Matrix Biol., 36, 64-76.
[Ishikawa 2017] Ishikawa, T.; Kimura, Y.; Hirano, H.; Higashi, S. Matrix metalloproteinase-7 induces homotypic tumor cell aggregation via proteolytic cleavage of the membrane-bound Kunitz-type inhibitor HAI-1 (2017), J. Biol. Chem., 292, 20769-20784 .
[Jang 2019] Jang, B.; Yun, J.H.; Choi, S.; Park, J.; Shin, D.H.; Lee, S.T.; Lee, W.; Oh, E.S. Tyrosine 51 residue of the syndecan-2 extracellular domain is involved in the interaction with and activation of pro-matrix metalloproteinase-7 (2019), Sci. Rep., 9, 10625 .
[Prior 2015] Prior, S.H.; Fulcher, Y.G.; Koppisetti, R.K.; Jurkevich, A.; Van Doren, S.R. Charge-triggered membrane insertion of matrix metalloproteinase-7, supporter of innate immunity and tumors (2015), Structure, 23, 2099-2110 .